MNXR148831: CMP-N-acetylneuraminate:beta-D-galactosyl-1,4-N-acetyl-D-glucosaminyl-glycoprotein alpha-2,3-N-acetylneuraminyltransferase

Reaction: CMP (MNXM1103302) + alpha-N-Acetylneuraminyl-2,3-beta-D-galactosyl-1,4-N-acetyl-D-glucosaminyl-glycoprotein (MNXM737205) = CMP-N-acetyl-beta-neuraminate (MNXM1103953) + beta-D-Galactosyl-1,4-N-acetyl-D-glucosaminyl-glycoprotein (MNXM1417)
Not balanced or not checked.
Compounds:
- CMP (MNXM1103302; chebi:60377), C9H12N3O8P, charge -2, SMILES NC1=NC(=O)N([C@@H]2O[C@H](COP(=O)([O-])[O-])[C@@H](O)[C@H]2O)C=C1
- alpha-N-Acetylneuraminyl-2,3-beta-D-galactosyl-1,4-N-acetyl-D-glucosaminyl-glycoprotein (MNXM737205; keggC:C04907), C25H41N2O19*, charge 0, SMILES [*]O[C@@H]1O[C@H](CO)[C@@H](O[C@@H]2O[C@H](CO)[C@H](O)[C@H](O[C@]3(C(=O)O)C[C@H](O)[C@@H](NC(C)=O)C([C@H](O)[C@H](O)CO)O3)[C@H]2O)[C@H](O)[C@H]1NC(C)=O
- CMP-N-acetyl-beta-neuraminate (MNXM1103953; chebi:57812), C20H29N4O16P, charge -2, SMILES CC(=O)N[C@H]1[C@H]([C@H](O)[C@H](O)CO)O[C@](OP(=O)([O-])OC[C@H]2O[C@@H](N3C=CC(N)=NC3=O)[C@H](O)[C@@H]2O)(C(=O)[O-])C[C@@H]1O
- beta-D-Galactosyl-1,4-N-acetyl-D-glucosaminyl-glycoprotein (MNXM1417; keggC:C04791), C14H24NO11*, charge 0, SMILES [*]O[C@@H]1O[C@H](CO)[C@@H](O[C@@H]2O[C@H](CO)[C@H](O)[C@H](O)[C@H]2O)[C@H](O)[C@H]1NC(C)=O
EC numbers: 2.4.3.6 (N-acetyllactosaminide alpha-2,3-sialyltransferase)

The same reaction in each source database:
- KEGG R04596 (CMP-N-acetylneuraminate:beta-D-galactosyl-1,4-N-acetyl-D-glucosaminyl-glycoprotein alpha-2,3-N-acetylneuraminyltransferase): CMP-N-acetylneuraminate + beta-D-Galactosyl-1,4-N-acetyl-D-glucosaminyl-glycoprotein <=> CMP + alpha-N-Acetylneuraminyl-2,3-beta-D-galactosyl-1,4-N-acetyl-D-glucosaminyl-glycoprotein
